keto-D-tagatose 6-phosphate (cpd32738) in ModelSEED biochemistry

formula C6H11O9P, charge -2, mass 258.121; SMILES O=C(CO)[C@@H](O)[C@@H](O)[C@H](O)COP(=O)([O-])[O-]; InChIKey GSXOAOHZAIYLCY-PBXRRBTRSA-L

Synonyms: 6-O-phosphonato-D-tagatose; D-tagatose 6-phosphate(2-)

MetaCyc CPD-15826; ChEBI 134283

Formed in:
- NAD + Galactitol 1-phosphate <=> NADH + H+ + keto-D-tagatose 6-phosphate (rxn40606, EC 1.1.1.251)
- D-Tagatose 6-phosphate <=> keto-D-tagatose 6-phosphate (rxn42493)
- ATP + D-Tagatose <=> ADP + H+ + keto-D-tagatose 6-phosphate (rxn43320)
- aldehydo-D-galactose 6-phosphate <=> keto-D-tagatose 6-phosphate (rxn48803)
Consumed in:
- keto-D-tagatose 6-phosphate <=> CPD-15709 (rxn47827, EC 5.1.3.40)